Curated chemical-gene interactions, Comparative Toxicogenomics Database
Organism: Rattus norvegicus

Interactions in context:
- [Streptozocin co-treated with Niacinamide co-treated with the compound] results in decreased expression of IL18 mRNA (PMID 28322830)
- [Streptozocin co-treated with Niacinamide co-treated with the compound] results in decreased expression of IL1B mRNA (PMID 28322830)

Compound: ENV-2 compound (MeSH C000624697)
